Curated chemical-gene interactions, Comparative Toxicogenomics Database
Organism: Homo sapiens

Interactions in context:
- AKR1B1 protein affects the reduction of the compound (PMID 11306073)

Compound: (2E)-decenal (MeSH C476489)
